Reaction: Ceramide (homo sapiens) + phosphatidylcholine(1+) = Diacylglycerol (homo sapiens) + Sm (D18:1/18:0), Sphingomyelin
Not balanced or not checked.

The same reaction in each source database:
- BiGG: Diacylglycerol (homo sapiens) + Sm (D18:1/18:0), Sphingomyelin = Ceramide (homo sapiens) + Phosphatidylcholine (homo sapiens)

Names: Sphingomyelin Synthase, Formation of Sm (D18:1/18:0)

Source identifiers: BiGG SMS6
MetaNetX MNXR162702
